A KEGG ortholog group

[Functional classification]
KEGG Orthology (KO) > Not Included in Pathway or Brite > Unclassified: metabolism > Enzymes with EC numbers
Enzymes > 3. Hydrolases > 3.5  Acting on carbon-nitrogen bonds, other than peptide bonds > 3.5.2  In cyclic amides > 3.5.2.20  this ortholog

The ortholog described above: isatin hydrolase
KEGG ortholog K01475
EC: 3.5.2.20

[Cross-references]
COG: COG1878

[References]
Bjerregaard-Andersen K et al. A proton wire and water channel revealed in the crystal structure of isatin hydrolase. J Biol Chem 289:21351-9 (2014) doi:10.1074/jbc.M114.568824
